DTTP biosynthesis in Staphylococcus aureus (strain JH9)

Class: Pyrimidine metabolism

Member: Thymidylate synthase, gene thyA (SaurJH9_1487), UniProt A5ISV8, EC 2.1.1.45
  dUMP + (6R)-5,10-methylene-5,6,7,8-tetrahydrofolate = 7,8-dihydrofolate + dTMP [RHEA:12104]
  Location: Cytoplasm
  Function: Catalyzes the reductive methylation of 2'-deoxyuridine-5'-monophosphate (dUMP) to 2'-deoxythymidine-5'-monophosphate (dTMP) while utilizing 5,10-methylenetetrahydrofolate (mTHF) as the methyl donor and reductant in the reaction, yielding dihydrofolate (DHF) as a by-product. This enzymatic reaction provides an intracellular de novo source of dTMP, an essential precursor for DNA biosynthesis.
  Evidence for the pathway: by sequence model
